An enzyme

This enzyme is Transferred to 6.3.4.13.
EC 6.3.1.3
Class: Ligases > Forming carbon-nitrogen bonds > Acid-D-ammonia (or amine) ligases (amide synthases)

Comment
* Transferred entry: phosphoribosyl-glycinamide synthetase. Now EC 6.3.4.13, phosphoribosylamine-glycine ligase

History
* EC 6.3.1.3 created 1961, deleted 1972
